Enzyme: SUMO2
Organism: Homo sapiens
Modification: sumoylation
Protein name: Small ubiquitin-related modifier 2

Substrates and sites (the sources may list a subunit or partner of the modifying enzyme):
1. SOX6: Lys366 [HPRD; PMID 16442531]; Lys379 [HPRD; PMID 16442531]; Lys404 [HPRD; PMID 16442531]; Lys417 [HPRD; PMID 16442531]